The HER4 signaling model, highlighting the two divergent pathways: PI3K/AKT and JAK2/STAT5a
Molecular Modeling of the ErbB4/HER4 Kinase in the Context of the HER4 Signaling Network Helps Rationalize the Effects of Clinically Identified HER4 Somatic Mutations on the Cell Phenotype. Shannon E. Telesco, et al. Biotechnol J. ;8(12):1452-1464. PMC3934553, F3

Schematic of the HER4 signaling model, highlighting the two divergent pathways: PI3K/AKT and JAK2/STAT5a. HER3 is used to illustrate the activation of the PI3K/AKT pathway, but other ErbB dimer combinations may also activate PI3K/AKT. Only HER4 homodimers can activate the JAK2/STAT5a pathway.
